Organism: Pseudomonas aeruginosa PAO1
Location: Cell inner membrane; Multi-pass membrane protein
General function: Involved in transporter activity
Specific function: Part of the binding-protein-dependent transport system for phosphate; probably responsible for the translocation of the substrate across the membrane

Protein: Phosphate transport system permease protein pstA (pstA, PA5367)